Pathway: L-histidine biosynthesis
Organism: Prochlorococcus marinus subsp. pastoris (strain CCMP1986 / NIES-2087 / MED4)

Class: Amino-acid biosynthesis

Sub-pathway: L-histidine from 5-phospho-alpha-D-ribose 1-diphosphate
Step 1 of 9: ATP phosphoribosyltransferase, gene hisG (PMM0560), UniProt Q7V2C0, EC 2.4.2.17
  1-(5-phospho-beta-D-ribosyl)-ATP + diphosphate = 5-phospho-alpha-D-ribose 1-diphosphate + ATP [RHEA:18473]
  Location: Cytoplasm
  Function: Catalyzes the condensation of ATP and 5-phosphoribose 1-diphosphate to form N'-(5'-phosphoribosyl)-ATP (PR-ATP). Has a crucial role in the pathway because the rate of histidine biosynthesis seems to be controlled primarily by regulation of HisG enzymatic activity.
  Evidence for the pathway: by sequence model
Step 1 of 9: ATP phosphoribosyltransferase regulatory subunit, gene hisZ (PMM0900), UniProt Q7TU96
  Location: Cytoplasm
  Function: Required for the first step of histidine biosynthesis. May allow the feedback regulation of ATP phosphoribosyltransferase activity by histidine (By similarity).
Step 2 of 9: Histidine biosynthesis bifunctional protein HisIE, gene hisI (PMM0578), UniProt Q7TUC7, EC 3.5.4.19, 3.6.1.31
  1-(5-phospho-beta-D-ribosyl)-ATP + H2O = 1-(5-phospho-beta-D-ribosyl)-5'-AMP + diphosphate + H(+) [RHEA:22828]
  1-(5-phospho-beta-D-ribosyl)-5'-AMP + H2O = 1-(5-phospho-beta-D-ribosyl)-5-[(5-phospho-beta-D-ribosylamino)methylideneamino]imidazole-4-carboxamide [RHEA:20049]
  Location: Cytoplasm
  Evidence for the pathway: by sequence model
Step 3 of 9: Histidine biosynthesis bifunctional protein HisIE, gene hisI (PMM0578), UniProt Q7TUC7, EC 3.5.4.19, 3.6.1.31
  1-(5-phospho-beta-D-ribosyl)-ATP + H2O = 1-(5-phospho-beta-D-ribosyl)-5'-AMP + diphosphate + H(+) [RHEA:22828]
  1-(5-phospho-beta-D-ribosyl)-5'-AMP + H2O = 1-(5-phospho-beta-D-ribosyl)-5-[(5-phospho-beta-D-ribosylamino)methylideneamino]imidazole-4-carboxamide [RHEA:20049]
  Location: Cytoplasm
  Evidence for the pathway: by sequence model
Step 4 of 9: 1-(5-phosphoribosyl)-5-[(5-phosphoribosylamino)methylideneamino] imidazole-4-carboxamide isomerase, gene hisA (PMM0796), UniProt Q7TUA7, EC 5.3.1.16
  1-(5-phospho-beta-D-ribosyl)-5-[(5-phospho-beta-D-ribosylamino)methylideneamino]imidazole-4-carboxamide = 5-[(5-phospho-1-deoxy-D-ribulos-1-ylimino)methylamino]-1-(5-phospho-beta-D-ribosyl)imidazole-4-carboxamide [RHEA:15469]
  Location: Cytoplasm
  Evidence for the pathway: by sequence model
Step 5 of 9: Imidazole glycerol phosphate synthase subunit HisF, gene hisF (PMM0430), UniProt Q7V2P2, EC 4.3.2.10
  5-[(5-phospho-1-deoxy-D-ribulos-1-ylimino)methylamino]-1-(5-phospho-beta-D-ribosyl)imidazole-4-carboxamide + L-glutamine = D-erythro-1-(imidazol-4-yl)glycerol 3-phosphate + 5-amino-1-(5-phospho-beta-D-ribosyl)imidazole-4-carboxamide + L-glutamate + H(+) [RHEA:24793]
  Location: Cytoplasm
  Function: IGPS catalyzes the conversion of PRFAR and glutamine to IGP, AICAR and glutamate. The HisF subunit catalyzes the cyclization activity that produces IGP and AICAR from PRFAR using the ammonia provided by the HisH subunit.
  Evidence for the pathway: by sequence model
Step 5 of 9: Imidazole glycerol phosphate synthase subunit HisH, gene hisH (PMM1060), UniProt Q7V127, EC 4.3.2.10, 3.5.1.2
  5-[(5-phospho-1-deoxy-D-ribulos-1-ylimino)methylamino]-1-(5-phospho-beta-D-ribosyl)imidazole-4-carboxamide + L-glutamine = D-erythro-1-(imidazol-4-yl)glycerol 3-phosphate + 5-amino-1-(5-phospho-beta-D-ribosyl)imidazole-4-carboxamide + L-glutamate + H(+) [RHEA:24793]
  L-glutamine + H2O = L-glutamate + NH4(+) [RHEA:15889]
  Location: Cytoplasm
  Function: IGPS catalyzes the conversion of PRFAR and glutamine to IGP, AICAR and glutamate. The HisH subunit catalyzes the hydrolysis of glutamine to glutamate and ammonia as part of the synthesis of IGP and AICAR. The resulting ammonia molecule is channeled to the active site of HisF.
  Evidence for the pathway: by sequence model
Step 6 of 9: Imidazoleglycerol-phosphate dehydratase, gene hisB (PMM0281), UniProt Q7V314, EC 4.2.1.19
  D-erythro-1-(imidazol-4-yl)glycerol 3-phosphate = 3-(imidazol-4-yl)-2-oxopropyl phosphate + H2O [RHEA:11040]
  Location: Cytoplasm
  Evidence for the pathway: by sequence model
Step 9 of 9: Histidinol dehydrogenase, gene hisD (PMM1488), UniProt Q7V004, EC 1.1.1.23
  L-histidinol + 2 NAD(+) + H2O = L-histidine + 2 NADH + 3 H(+) [RHEA:20641]
  Cofactors: Zn(2+)
  Function: Catalyzes the sequential NAD-dependent oxidations of L-histidinol to L-histidinaldehyde and then to L-histidine.
  Evidence for the pathway: by sequence model
